Automatic matches of the figure's words to Homo sapiens gene names (unchecked): COQ7, IGF1, IGF1R, PTEN, MAP2K4, NRF1

Caption: Pathways involved in aging. There are numerous cellular mechanisms that regulate aging, many of which were first shown to regulate lifespan in C. elegans (see text for details and for names of the genetic homologs in C. elegans). Regarding hormonal signaling, the IIS pathway consists of a phosphorylation cascade triggered by the insulin receptor (IR) or the IGF1 receptor (IGF1R). This cascade prevents the translocation of the FOXO transcription factor to the nucleus. When the pathway is blocked, however, FOXO functions in the nucleus to activate or repress genes important for promoting longevity. FOXO can also be regulated through phosphorylation by AMPK and JNK, and through deacetylation by SIRT1. SIRT1 activation occurs during dietary restriction, as does inhibition of TOR signaling. TOR function can also be inhibited by rapamycin; in either case, this results in an increase in autophagy, as well as a decrease in translation through activation of eIF4EBP and suppression of S6K. The FOXA and NRF transcription factors are also required to extend longevity through dietary restriction. Additionally, factors that monitor components of the mitochondrial electron transport chain and ROS generation function during aging, such as COQ7, which is required for the production of ubiquinone (coenzyme Q).
Paper: MicroRNAs and their roles in aging. Thalyana Smith-Vikos, et al. J Cell Sci. 2012 Jan 1;125(1):7-17. PMC3269020, Fig. 1
Pathway figure: Pathways involved in aging
